DNA damage checkpoint protein LCD1
KEGG ortholog K12578
Symbol: LCD1, ddc2

Pathways:
- Cell cycle - yeast (map04111)

Genes in model organisms:
- Saccharomyces cerevisiae (budding yeast): LCD1

References:
- Fu Y et al. DNA damage-induced gene expression in Saccharomyces cerevisiae. FEMS Microbiol Rev 32:908-26 (2008) doi:10.1111/j.1574-6976.2008.00126.x
- Friedel AM et al. ATR/Mec1: coordinating fork stability and repair. Curr Opin Cell Biol 21:237-44 (2009) doi:10.1016/j.ceb.2009.01.017
- Enomoto S et al. MEC3, MEC1, and DDC2 are essential components of a telomere checkpoint pathway required for cell cycle arrest during senescence in Saccharomyces cerevisiae. Mol Biol Cell 13:2626-38 (2002) doi:10.1091/mbc.02-02-0012
